# TATA box-binding protein-associated factor RNA polymerase I subunit D
KEGG ortholog K15215
Symbol: TAF1D

Functional classification
KEGG Orthology (KO) > Brite Hierarchies > Protein families: genetic information processing > Transcription machinery
Transcription machinery > Eukaryotic type > RNA polymerase I system > Basal transcription factors > SL1/TIF-1B

Genes in model organisms
Homo sapiens (human): TAF1D
Mus musculus (house mouse): Taf1d
Rattus norvegicus (rat): Taf1d

References
Friedrich JK et al. TBP-TAF complex SL1 directs RNA polymerase I pre-initiation complex formation and stabilizes upstream binding factor at the rDNA promoter. J Biol Chem 280:29551-8 (2005) doi:10.1074/jbc.M501595200
